mannose 2-epimerase
Rhea reaction RHEA:65936

Enzyme classification: EC 5.1.3.44, mannose 2-epimerase
Equation: beta-D-mannose = beta-D-glucose
Participants:
- beta-D-mannose [β-D-mannose]: CHEBI:28563; formula C6H12O6, charge 0; SMILES OC[C@H]1O[C@@H](O)[C@@H](O)[C@@H](O)[C@@H]1O
- beta-D-glucose [β-D-glucose]: CHEBI:15903; formula C6H12O6, charge 0; SMILES OC[C@H]1O[C@@H](O)[C@H](O)[C@@H](O)[C@@H]1O
Reaction SMILES (left to right): OC[C@H]1O[C@@H](O)[C@@H](O)[C@@H](O)[C@@H]1O>>OC[C@H]1O[C@@H](O)[C@H](O)[C@@H](O)[C@@H]1O
Status: approved, chemically balanced.
Cross-references: MetaCyc RXN-21855

Enzymes curated in Swiss-Prot (3 proteins, 3 organisms):
- Dyadobacter fermentans (strain ATCC 700827 / DSM 18053 / CIP 107007 / KCTC 52180 / NS114): Dfer_5652, Mannose 2-epimerase (C6VWU2; experimental; PMID:31201453)
- Runella slithyformis (strain ATCC 29530 / DSM 19594 / LMG 11500 / NCIMB 11436 / LSU 4): Runsl_4512, Mannose 2-epimerase (A0A7U4E834; experimental; PMID:31201453, PMID:37314406)
- Runella zeae (strain ATCC BAA-293 / DSM 19591 / LMG 21438 / NS12): G563_RS0114565, Mannose 2-epimerase (P0DY73; experimental; PMID:39265454)

Literature: PMID:31201453
